# PXDC1
Organism: Homo sapiens
Identifier: Q5TGL8
Protein name: PX domain-containing protein 1

Regulation collected from pathway and interaction resources:
- AR (Androgen receptor) regulates transcription of PXDC1 [HTRIdb; PMID 20610535]

Intercellular roles and location: intracellular